4-Aminobutanoate Degradation (SMP0002308, PW002382)

Organism: Saccharomyces cerevisiae
Category: Metabolite Pathway / Metabolic

Steps:
1. Oxoglutaric acid + γ-Aminobutyric acid <=> L-Glutamic acid + Succinic acid semialdehyde; catalyst: 4-aminobutyrate aminotransferase (ARG8)
2. Water + NAD + Succinic acid semialdehyde => Succinic acid + NADH + 2 Hydrogen Ion; catalyst: succinate-semialdehyde dehydrogenase (NADP+) (PUT2)

Regulation:
Activation (+): Succinic acid; TCA Cycle

Linked pathways:
TCA Cycle (SMP0002304)

Proteins:
Acetylornithine aminotransferase, mitochondrial (ARG8, P18544); Delta-1-pyrroline-5-carboxylate dehydrogenase, mitochondrial (PUT2, P07275)

Metabolites:
Hydrogen Ion; L-Glutamic acid; NAD; NADH; Oxoglutaric acid; Succinic acid; Succinic acid semialdehyde; Water; γ-Aminobutyric acid

Summary:
GABA(γ-aminobutyric acid) is a non-protein amino acid that can be accumulated via permease-mediated uptake by Uga4p, Put4p, and Gap1p. GABA can also be produced via glutamate degradation by the glutamate decarboxylase, this variant of the pathway includes a 2-oxoglutarate-dependent 4-aminobutyrate transaminase and an NAD+-dependent dehydrogenase. This combination of enzymes has been documented in bacteria and animals and in some plants. Regarding the hydrogenase, NAD-specific variants have been studied from many bacteria, plant and animals.

References:
PMID 11031268, PMID 12235130, PMID 3888627, PMID 2653828, PMID 6098824, PMID 8091229, PMID 24374639, PMID 7502581, PMID 2199330, PMID 9169874